9-Fluoro-2alpha-methylpregn-4-ene-3,11,20-trione
KEGG compound C15271
Also called: 9-Fluoro-2alpha-methyl-11-oxoprogesterone

## Properties
- Formula: C22H29FO3
- Exact mass: 360.2101
- Mol weight: 360.46

## Cross-references
- PubChem: 17396268
- ChEBI: 79773
- J-GLOBAL: J2.792.294E
